# GST superfamily, Mu
Organism: Homo sapiens
Source: UniProt family, family

Members (5):
- GSTM1, GSTM2, GSTM3, GSTM4, GSTM5